Ortholog: 5,10-dihydrophenazine-1-carboxylate 9-dimethylallyltransferase
KEGG ortholog K21338
Symbol: ppzP
EC: 2.5.1.121

[Reactions catalysed]
  Dimethylallyl diphosphate + 5,10-Dihydrophenazine-1-carboxylate <=> Diphosphate + 9-(Dimethylallyl)-5,10-dihydrophenazine-1-carboxylate (R10966)

[Pathways]
  Phenazine biosynthesis (map00405)
  Biosynthesis of secondary metabolites (map01110)

[Functional classification]
  Enzymes > 2. Transferases > 2.5  Transferring alkyl or aryl groups, other than methyl groups > 2.5.1  Transferring alkyl or aryl groups, other than methyl groups (only sub-subclass identified to date) > 2.5.1.121  5,10-dihydrophenazine-1-carboxylate 9-dimethylallyltransferase

[References]
  Saleh O et al. Aromatic prenylation in phenazine biosynthesis: dihydrophenazine-1-carboxylate dimethylallyltransferase from Streptomyces anulatus. J Biol Chem 284:14439-47 (2009) doi:10.1074/jbc.M901312200
